MNXR192513: 3-oxo-5,6-didehydrosuberyl-CoA thiolase

Reaction: acetyl-CoA + 2,3-didehydroadipoyl-CoA = CoA + 3-oxo-5,6-didehydrosuberyl-CoA
Mass and charge balanced.
Compounds:
- acetyl-CoA (MNXM1104266; chebi:57288), C23H34N7O17P3S, charge -4, SMILES CC(=O)SCCNC(=O)CCNC(=O)[C@H](O)C(C)(C)COP(=O)([O-])OP(=O)([O-])OC[C@H]1O[C@@H](N2C=NC3=C2N=CN=C3N)[C@H](O)[C@@H]1OP(=O)([O-])[O-]
- 2,3-didehydroadipoyl-CoA (MNXM1108441; chebi:71044), C27H37N7O19P3S, charge -5, SMILES CC(C)(COP(=O)([O-])OP(=O)([O-])OC[C@H]1O[C@@H](N2C=NC3=C2N=CN=C3N)[C@H](O)[C@@H]1OP(=O)([O-])[O-])[C@@H](O)C(=O)NCCC(=O)NCCSC(=O)C=CCCC(=O)[O-]
- CoA (MNXM727276; chebi:57287), C21H32N7O16P3S, charge -4, SMILES CC(C)(COP(=O)([O-])OP(=O)([O-])OC[C@H]1O[C@@H](N2C=NC3=C2N=CN=C3N)[C@H](O)[C@@H]1OP(=O)([O-])[O-])[C@@H](O)C(=O)NCCC(=O)NCCS
- 3-oxo-5,6-didehydrosuberyl-CoA (MNXM735195; chebi:63255), C29H39N7O20P3S, charge -5, SMILES CC(C)(COP(=O)([O-])OP(=O)([O-])OC[C@H]1O[C@@H](N2C=NC3=C2N=CN=C3N)[C@H](O)[C@@H]1OP(=O)([O-])[O-])[C@@H](O)C(=O)NCCC(=O)NCCSC(=O)CC(=O)CC=CCC(=O)[O-]
EC numbers: 2.3.1.223 (3-oxo-5,6-didehydrosuberyl-CoA thiolase)

The same reaction in each source database:
- Rhea 34799: 2,3-didehydroadipoyl-CoA + acetyl-CoA = 3-oxo-5,6-didehydrosuberyl-CoA + CoA
